Organism: Equus grevyi (Grevy's zebra)

Member: Hexokinase-2, gene HK2, UniProt A2PYL8, EC 2.7.1.1
  a D-hexose + ATP => a D-hexose 6-phosphate + ADP + H(+) [RHEA:22740]
  D-fructose + ATP => D-fructose 6-phosphate + ADP + H(+) [RHEA:16125]
  D-glucose + ATP => D-glucose 6-phosphate + ADP + H(+) [RHEA:17825]
  Regulation: Hexokinase activity is specifically inhibited by 2,6-disubstituted glucosamines.
  Location: Mitochondrion outer membrane; Peripheral membrane protein. Cytoplasm, cytosol
  Evidence for the pathway: by similarity

Pathway: hexose metabolism (carbohydrate metabolism) in Equus grevyi (Grevy's zebra).
